RHEA:41824: 3-oxohexanoyl-[ACP] + NADPH + H(+) = (3R)-hydroxyhexanoyl-[ACP] + NADP(+)

Left side:
- 3-oxohexanoyl-[ACP]: GENERIC:9629; reactive part O-(S-3-oxohexanoylpantetheine-4'-phosphoryl)-L-serine residue (CHEBI:78456)
- NADPH [NADPH(4−)]: CHEBI:57783; formula C21H26N7O17P3, charge -4; SMILES NC(=O)C1=CN([C@@H]2O[C@H](COP(=O)([O-])OP(=O)([O-])OC[C@H]3O[C@@H](n4cnc5c(N)ncnc54)[C@H](OP(=O)([O-])[O-])[C@@H]3O)[C@@H](O)[C@H]2O)C=CC1
- H(+) [hydron]: CHEBI:15378; formula H, charge 1; SMILES [H+]
Right side:
- (3R)-hydroxyhexanoyl-[ACP]: GENERIC:9630; reactive part O-(S-3R-hydroxyhexanoylpantetheine-4'-phosphoryl)-L-serine residue (CHEBI:78457)
- NADP(+) [NADP(3−)]: CHEBI:58349; formula C21H25N7O17P3, charge -3; SMILES NC(=O)c1ccc[n+]([C@@H]2O[C@H](COP(=O)([O-])OP(=O)([O-])OC[C@H]3O[C@@H](n4cnc5c(N)ncnc54)[C@H](OP(=O)([O-])[O-])[C@@H]3O)[C@@H](O)[C@H]2O)c1
Reaction SMILES (left to right): *N[C@@H](COP(=O)([O-])OCC(C)(C)[C@@H](O)C(=O)NCCC(=O)NCCSC(=O)CC(=O)CCC)C(*)=O.NC(=O)C1=CN([C@@H]2O[C@H](COP(=O)([O-])OP(=O)([O-])OC[C@H]3O[C@@H](N4C=NC5=C4N=CN=C5N)[C@H](OP(=O)([O-])[O-])[C@@H]3O)[C@@H](O)[C@H]2O)C=CC1.[H+]>>*N[C@@H](COP(=O)([O-])OCC(C)(C)[C@@H](O)C(=O)NCCC(=O)NCCSC(=O)C[C@H](O)CCC)C(*)=O.NC(=O)C1=CC=C[N+]([C@@H]2O[C@H](COP(=O)([O-])OP(=O)([O-])OC[C@H]3O[C@@H](N4C=NC5=C4N=CN=C5N)[C@H](OP(=O)([O-])[O-])[C@@H]3O)[C@@H](O)[C@H]2O)=C1
Status: approved, chemically balanced.

Enzymes curated in Swiss-Prot (6 proteins, 6 organisms):
- Escherichia coli (strain K12): fabG, 3-oxoacyl-[acyl-carrier-protein] reductase FabG (P0AEK2; physiological direction left-to-right; experimental; PMID:10629181)
- Homo sapiens (Human): FASN, Fatty acid synthase (P49327; physiological direction left-to-right; experimental; PMID:7567999, PMID:8962082, PMID:9356448)
- Bos taurus (Bovine): FASN, Fatty acid synthase (Q71SP7; physiological direction left-to-right; curator inference; PMID:16772574)
- Gallus gallus (Chicken): FASN, Fatty acid synthase (P12276; physiological direction left-to-right; by similarity)
- Mus musculus (Mouse): Fasn, Fatty acid synthase (P19096; physiological direction left-to-right; by similarity)
- Rattus norvegicus (Rat): Fasn, Fatty acid synthase (P12785; physiological direction left-to-right; by similarity)

Literature: PMID:7567999, PMID:9356448, PMID:8910376, PMID:10629181, PMID:8962082
